Relations of Homo sapiens ORC6 in PhosphoSitePlus, through Pathway Commons

ORC6 has its phosphorylation controlled by CDK1 [PMID 17081983, 18234856, 18452278, 18669648, 19413330, 19664994 and 22 more].